Deep models of integrated multiscale molecular data decipher the endothelial cell response to ionizing radiation
Deep models of integrated multiscale molecular data decipher the endothelial cell response to ionizing radiation. Ian Morilla, et al. iScience. 2022 Jan 21;25(1):103685. PMC8786676, F3

Common regulators and expanded cells, targets, and cell processes of selected candidatesEnrichment analyses using Pathway Studio software enable highlighting of essential processes potentially altered by exposure of endothelial cells to ionizing radiation.(A) Strategy of enrichment: enrichment of common regulators and targets using the 83 candidates on the one hand, enrichment of cells and cell processes using candidates and targets on the other hand.(B) Schematic view using Cytoscape of connections between candidates, common regulators, targets, cells, and cell processes. Angiogenesis appears as one of the cell processes potentially impaired by ionizing radiation.

Candidate Homo sapiens genes, from OCR of the figure and alias matching: SPARC, SELP, CCL2, TNFSF10, GRB2, BAX, CD44, MYC, TP53, BCL2, ADAMTS1, TNF
